BMP5 (Homo sapiens): relations recorded in Comparative Toxicogenomics Database
Pathway Commons computed the links between genes from records about chemicals. Many just mean that two genes share a chemical or a treatment in the cited papers.

BMP5 has its expression controlled by BMP4 [PMID 34480604]; EGF [PMID 34480604]; FGF1 [PMID 34480604]; FGF2 [PMID 34480604]; FGF9 [PMID 34480604]; HGF [PMID 34480604]; INHBA [PMID 34480604]; NOG [PMID 27188386]; WNT3A [PMID 34480604].
BMP5 is affected by 17beta-estradiol [PMID 14699072]; CHIR 99021 [PMID 34480604]; Glyphosate [PMID 31295307]; L-ascorbic acid [PMID 34480604]; L-ascorbic acid 2-phosphate [PMID 34480604]; N-methyl-4-phenylpyridinium [PMID 24810058]; Resveratrol [PMID 19167446]; S-(1,2-dichlorovinyl)-L-cysteine [PMID 35811015]; XAV939 [PMID 34480604]; aflatoxin B1 [PMID 27153756]; arotinoid acid [PMID 34480604]; belinostat [PMID 26272509, 27188386]; benzo[a]pyrene [PMID 27901495]; cadmium dichloride [PMID 27375191]; cortisol [PMID 34480604]; coumestrol [PMID 19167446]; cytarabine [PMID 21198554]; dorsomorphin [PMID 27188386]; doxorubicin [PMID 29803840]; entinostat [PMID 26272509, 27188386]; kojic acid [PMID 16595896]; lipopolysaccharide [PMID 35811015]; mercury dibromide [PMID 26272509, 27188386]; methylmercury chloride [PMID 28001369]; microcystin-LR [PMID 29518473].
BMP5 is affected by mono(2-ethylhexyl) phthalate [PMID 36695872]; p-chloromercuribenzoic acid [PMID 26272509, 27188386]; panobinostat [PMID 26272509, 27188386]; phenylmercury acetate [PMID 26272509, 27188386]; rotenone [PMID 29955902]; sodium arsenite [PMID 19615344, 37682722]; sunitinib [PMID 31533062]; tamoxifen [PMID 14699072]; trichostatin A [PMID 24935251, 26272509, 27188386]; valproic acid [PMID 23179753, 24383497, 24896083, 24935251, 26272509, 27188386 and 2 more]; vorinostat [PMID 26272509, 27188386].